EIF5A hypusination in Metallosphaera sedula (strain ATCC 51363 / DSM 5348 / JCM 9185 / NBRC 15509 / TH2)

Class: Protein modification

Member: Probable deoxyhypusine synthase, gene dys (Msed_1753), UniProt A4YHK6, EC 2.5.1.46
  [eIF5A protein]-L-lysine + spermidine = [eIF5A protein]-deoxyhypusine + propane-1,3-diamine [RHEA:33299]
  Cofactors: NAD(+)
  Function: Catalyzes the NAD-dependent oxidative cleavage of spermidine and the subsequent transfer of the butylamine moiety of spermidine to the epsilon-amino group of a specific lysine residue of the eIF-5A precursor protein to form the intermediate deoxyhypusine residue.
  Evidence for the pathway: by sequence model
